Target: TTC8
Organism: Homo sapiens
Identifier: Q8TAM2
Protein name: Tetratricopeptide repeat protein 8

Regulation collected from pathway and interaction resources:
AR (Androgen receptor) regulates transcription of TTC8 [HTRIdb; PMID 20610535]
hsa-miR-373-3p targets the mRNA of TTC8 [miRecords; PMID 15685193]
Binding partners, no direction known: PCM1 [HPRD, SPIKE; PMID 14520415, 16189514]

Intercellular roles and location: intracellular